Target family: TKL-unique family
Class: enzyme

Members:
1. mixed lineage kinase domain like pseudokinase: MLKL (mixed lineage kinase domain like pseudokinase)